Pathway figure: A meta-analysis of multiple matched aCGH/expression cancer datasets reveals regulatory relationships and pathway enrichment of potential oncogenes
Paper: A meta-analysis of multiple matched aCGH/expression cancer datasets reveals regulatory relationships and pathway enrichment of potential oncogenes. Richard Newton, et al. PLoS One. 2019;14(7):e0213221. PMC6650054, F6

Caption: Simplified diagram of the pathway ‘HDMs demethylate histones’ fusing the results of the enrichment analysis for regulators DERL1, MAN2A1 and POLD3. Key to nodes and edges as in with the addition of: Nodes: Red = regulator, White = target, not significant.
